Reaction: 8-methyl-nonanoyl-ACP (MNXM1092020) + NADP(+) (MNXM5) = 8-methyl-trans-non-2-enoyl-ACP (MNXM1092023) + NADPH (MNXM738702)
Not balanced or not checked.
Compounds:
- 8-methyl-nonanoyl-ACP (MNXM1092020; biggM:8mcACP)
- NADP(+) (MNXM5; chebi:58349), C21H25N7O17P3, charge -3, SMILES NC(=O)C1=CC=C[N+]([C@@H]2O[C@H](COP(=O)([O-])OP(=O)([O-])OC[C@H]3O[C@@H](N4C=NC5=C4N=CN=C5N)[C@H](OP(=O)([O-])[O-])[C@@H]3O)[C@@H](O)[C@H]2O)=C1
- 8-methyl-trans-non-2-enoyl-ACP (MNXM1092023; biggM:8mtn2eACP)
- NADPH (MNXM738702; chebi:57783), C21H26N7O17P3, charge -4, SMILES NC(=O)C1=CN([C@@H]2O[C@H](COP(=O)([O-])OP(=O)([O-])OC[C@H]3O[C@@H](N4C=NC5=C4N=CN=C5N)[C@H](OP(=O)([O-])[O-])[C@@H]3O)[C@@H](O)[C@H]2O)C=CC1

The same reaction in each source database:
- BiGG: Nicotinamide adenine dinucleotide phosphate + 8-methyl-nonanoyl-ACP = H+ + Nicotinamide adenine dinucleotide phosphate - reduced + 8-methyl-trans-non-2-enoyl-ACP

Names: 8-methyl-trans-non-2-enoyl-ACP NAD oxidoreductase A-specific

Source identifiers: BiGG 8METNO
MetaNetX MNXR154145
